Lipid Biosynthesis
Signalling relations curated in SPIKE. Organism: Homo sapiens.

- Upstream: SREBF2 activates (+) Lipid Biosynthesis by indirect. transcriptional upregulation of lipogenic enzymes [Horton 1999, PMID 10327282]